Generalized Lymphatic Anomaly and Gorham–Stout Disease: Overview and Recent Insights
Generalized Lymphatic Anomaly and Gorham–Stout Disease: Overview and Recent Insights. Michio Ozeki, et al. Adv Wound Care (New Rochelle). 2019 Jun 1;8(6):230-245. PMC6589502, F2

Mutations and signaling pathways involved in LMs. Mutations in EPHB4 and NRAS lead to activate the signaling of RAS/MEK/ERK pathway. Mutations in PIK3CA and AKT lead to activate the signaling of PIK3/AKT/mTOR pathway. CLOVES, congenital lipomatous overgrowth, vascular malformations, epidermal nevi, scoliosis/skeletal and spinal; EFNB2, ephrin-B2; EPHB4, ephrin B4; GLA, generalized lymphatic anomaly; LM, lymphatic malformation; mTOR, mammalian target of rapamycin; PIK3CA, phosphatidylinositol-4,5-bisphosphate 3-kinase catalytic subunit alpha; PROS, PIK3CA-related overgrowth spectrum; RTK, receptor tyrosine kinase; VEGF-C, vascular endothelial growth factor-C; VEGFR, VEGF receptor.

Candidate Homo sapiens genes, from OCR of the figure and alias matching: EFNB2, VEGFC, EPHB4, PIK3CA, GLA, MTOR, PI3
